Organism: Lactobacillus helveticus (strain DPC 4571)

Sub-pathway: AMP from IMP
Step 1 of 2: Adenylosuccinate synthetase, gene purA (lhv_2030), UniProt A8YTK4, EC 6.3.4.4
  IMP + L-aspartate + GTP = N(6)-(1,2-dicarboxyethyl)-AMP + GDP + phosphate + 2 H(+) [RHEA:15753]
  Cofactors: Mg(2+)
  Location: Cytoplasm
  Evidence for the pathway: by sequence model

Pathway: AMP biosynthesis via de novo pathway (purine metabolism) in Lactobacillus helveticus (strain DPC 4571).
